Category: Angioimmunoblastic Lymphadenopathy
Organism: Homo sapiens
Source: DisGeNet, disease

Members (4):
1. DNMT3A, IDH2, RHOA, TET2